Organism: Parasynechococcus marenigrum (strain WH8102)

Member: Apolipoprotein N-acyltransferase, gene lnt (SYNW1623), UniProt Q7U5S4, EC 2.3.1.269
  N-terminal S-1,2-diacyl-sn-glyceryl-L-cysteinyl-[lipoprotein] + a glycerophospholipid = N-acyl-S-1,2-diacyl-sn-glyceryl-L-cysteinyl-[lipoprotein] + a 2-acyl-sn-glycero-3-phospholipid + H(+) [RHEA:48228]
  Location: Cell inner membrane; Multi-pass membrane protein
  Function: Catalyzes the phospholipid dependent N-acylation of the N-terminal cysteine of apolipoprotein, the last step in lipoprotein maturation.
  Evidence for the pathway: by sequence model

Pathway: lipoprotein biosynthesis (N-acyl transfer) (protein modification) in Parasynechococcus marenigrum (strain WH8102).
